Thiamine metabolism in an organism that the file does not name
Subsystem of OptFlux repository model iAL1006, a genome-scale metabolic model of an organism that the file does not name. It holds 7 reactions and 7 genes.

1. L-cysteine:[ThiI] sulfurtransferase (r0514), EC 2.8.1.7
   cysteine-[enzyme] + L-cysteine_C3H7NO2S -> S-sulfanylcysteine-[enzyme] + L-alanine_C3H7NO2  (mitochondria)
   Genes: Pc13g15700

2. ATP:4-amino-2-methyl-5-phosphomethylpyrimidine phosphotransferase (r0515), EC 2.7.4.7
   ATP_C10H16N5O13P3 + 4-amino-2-methyl-5-phosphomethylpyrimidine_C6H10N3O4P -> ADP_C10H15N5O10P2 + 4-amino-2-methyl-5-diphosphomethylpyrimidine_C6H11N3O7P2  (cytosol)
   Genes: Pc22g21020

3. 2-methyl-4-amino-5-hydroxymethylpyrimidine-diphosphate:4-methyl-5-(2-phosphoethyl)-thiazole 2-methyl-4-aminopyridine-5-methenyltransferase (r0517), EC 2.5.1.3
   4-methyl-5-(2-phosphonooxyethyl)thiazole_C6H10NO4PS + 4-amino-2-methyl-5-diphosphomethylpyrimidine_C6H11N3O7P2 -> thiamin monophosphate_C12H17N4O4PS + diphosphate_H4O7P2  (cytosol)
   Genes: Pc13g03600

4. thiamin monophosphate phosphohydrolase (r0519), EC 3.1.3.-
   H2O_H2O + thiamin monophosphate_C12H17N4O4PS -> thiamin_C12H17N4OS + phosphate_H3O4P  (cytosol)
   Genes: Pc20g07100

5. ATP:thiamine diphosphotransferase (r0520), EC 2.7.6.2
   thiamin_C12H17N4OS + ATP_C10H16N5O13P3 -> AMP_C10H14N5O7P + thiamin diphosphate_C12H18N4O7P2S  (cytosol)
   Genes: Pc21g06070 or Pc12g06110

6. thiamin diphosphate phosphohydrolase (r0518), EC 3.6.1.15
   H2O_H2O + thiamin diphosphate_C12H18N4O7P2S -> thiamin monophosphate_C12H17N4O4PS + phosphate_H3O4P  (cytosol)
   Genes: Pc20g00590

7. ATP:4-methyl-5-(2-hydroxyethyl)-thiazole 2-phosphotransferase (r0516), EC 2.7.1.50
   5-(2-hydroxyethyl)-4-methylthiazole_C6H9NOS + ATP_C10H16N5O13P3 -> 4-methyl-5-(2-phosphonooxyethyl)thiazole_C6H10NO4PS + ADP_C10H15N5O10P2  (cytosol)
   Genes: Pc13g03600

Genes: Pc21g06070, Pc12g06110, Pc20g00590, Pc13g03600, Pc20g07100, Pc13g15700, Pc22g21020